chlorophyll a degradation II

Source: MetaCyc pathway diagram

Identifier: PWY-6927

Processes:
1. 3 H+ + chlorophyll a => Mg2+ + pheophytin a
   catalysed by: At4g22920
2. pheophytin a + H2O => 2 H+ + phytol + pheophorbide a
   catalysed by: chlorophyllase [chloroplast] (inhibited by pheophytin b [chloroplast]); chlorophyllase (inhibited by protochlorophyll a); chlorophyllase (inhibited by Fe2+, pheophytin b, Hg2+); pheophytinase [chloroplast]
3. 2 H+ + 2 a reduced ferredoxin [iron-sulfur] cluster + O2 + pheophorbide a => epoxypheophorbide a + 2 an oxidized ferredoxin [iron-sulfur] cluster + H2O
   catalysed by: pheophorbide a oxygenase [chloroplast membrane]
4. H2O + epoxypheophorbide a => red chlorophyll catabolite
5. red chlorophyll catabolite + 2 H+ + 2 a reduced ferredoxin [iron-sulfur] cluster => 2 an oxidized ferredoxin [iron-sulfur] cluster + primary fluorescent chlorophyll catabolite
   catalysed by: red chlorophyll catabolite reductase [chloroplast]
